GPCRs, other
Rattus norvegicus pathway, WikiPathways WP409
This pathway was inferred from Homo sapiens pathway WP117(r20929)] with a 58% conversion rate.
Classified as: G protein mediated signaling pathway

This pathway was created using the GPCRDB (Horn et al., 1998), (originally at the CMBI). The groupings are based on the GPCR phylogenetic tree available from the GPCRDB and the training sets used by Karchin et al. (Bioinformatics, 2002, pg. 147-159). The labels indicate children and grandchildren of the various classes of GPCRs as described by these references.


Also drawn, without a connecting line: Gpr84; OR1F1; OR8G2; Alg6; Il8rb (Cxcr2); Q9UDD7; Taar2; Olr414 (Or1n1); Olr1302 (Or8g20); Cxcr3; Il8ra (Cxcr1); Q9UDD8; GPR77 (C5ar2); Olr1466 (Or1e1); OR10A1; Cckbr; Lgr6; Q9UEB1; Uts2r; OR1G1; Olr227 (Or10a5); Chrm3; Rxfp1; P47886; Gpr143; OR1J5; Olr230 (Or10a2); Chrm2; Lphn3 (Adgrl3); P47889; Gpr55; OR1E3P; OR51A1P; CNR1; Lphn2 (Adgrl2); P47892; GPR145; OR1R1P; Celsr3; CCR2; Ltb4r2; O60411; Gpr88; OR2A9P; Celsr2; Ccr5; LOC362068 (Adgrv1); Grm8; RGD1560166 (Gpr62); OR2M4; Celsr1; Drd3; Ntsr1; Q9BYT4; Gpr61; OR2A20P; Adora3; Drd4; Ptgfr; Q9H2C7; Gpr56 (Adgrg1); OR2B6; Adra1d; EMR3; P2RY11; Gpr135; LOC168188; Adora2a; EMR2; Taar5; Gpr176; Olr806 (Or2f1); Adrb2; Gpr183; Smo; Gpr116 (Adgrf5); Olr812 (Or2a5); HSA8; S1pr1; Sstr2; P2ry13; OR2A4; HSA3; Ednra; Rxfp3; Gpr132; OR3A4; HSA12; Fshr; TAAR3; GPR133; OR3A3; HSA10; F2r; VN1R1; Prokr2; Olr1512 (Or3a1e); HSA1; FY; Gpr18; OR5D3; Htr1f; Ghrhr; GPR17; OR5-85; Htr7; Gpr162; Grpr; OR5D3P; Htr2a; Gpr83; OR5E1P; Grm1; OR7E19P; Gnrhr; OR7E18P; Hrh4; LOC690849 (Or7e178); OR7E35P

Gene products (79): Ednra, Cxcr2, Uts2r, Gpr18, Celsr3, Gpr176, Cxcr1, Alg6, Grm8, Drd3, P2ry13, Adgrg1, Adgrl3, Gpr83, Or8g20, C5ar2, Gpr135, Or3a4, Adora2a, Cxcr3, Gpr162, Gpr132, Htr1f, Hrh4, Grm1, Gpr88, F2r, Adgrv1, Fshr, Chrm2, Taar3, Gnrhr, Ghrhr, Or10a5, Adra1d, Drd4, Htr2a, Or2f1, P2ry11, Cnr1, S1pr1, Gpr84, Cckbr, Rxfp3, Or7e178, Prokr2, Celsr1, Lgr6, Gpr17, Gpr55, Htr7, Gpr183, Or5d3, Or3a1e, Grpr, Smo, Adrb2, Gpr62, Or1n1, Ccr2, Gpr143, Ltb4r2, Chrm3, Or10a2, Ptgfr, Adgrl2, Ntsr1, Or2a5, Adgrf5, Taar5, Taar2, Ccr5, Adora3, Or1e1, Or8g2, Celsr2, Sstr2, Gpr61, Rxfp1